HBV HBx to Egr-mediated transcription
KEGG network element N00532, Homo sapiens
Type: Pathogen

[Definition]
X -> (EGR2,EGR3) == EP300 => FASLG

[Steps]
Step 1: X activates (EGR2,EGR3).
Step 2: (EGR2,EGR3) forms a complex with EP300.
Step 3: EP300 induces expression of FASLG.

[Perturbants]
* K21854 (X)  X; HBV protein X

[Genes]
* EGR2; early growth response 2 (GeneID 1959)
* EGR3; early growth response 3 (GeneID 1960)
* EP300; E1A binding protein p300 (GeneID 2033)
* FASLG; Fas ligand (GeneID 356)

[Network maps]
* Hepatocellular carcinoma (nt06263)
* Hepatitis B virus (HBV) (nt06162)

[Pathways]
* Hepatitis B (hsa05161)

[Diseases]
* Hepatocellular carcinoma (H00048)

[References]
* Yoo YG and Lee MO. Hepatitis B virus X protein induces expression of Fas ligand gene through enhancing transcriptional activity of early growth response factor. J Biol Chem 279:36242-9 (2004) doi:10.1074/jbc.M401290200
